Equation: oxaloacetate 4-methyl ester + H2O = methanol + oxaloacetate + H(+)
Left side:
- oxaloacetate 4-methyl ester: CHEBI:57927; formula C5H5O5, charge -1; SMILES COC(=O)CC(=O)C(=O)[O-]
- H2O [water]: CHEBI:15377; formula H2O, charge 0; SMILES O
Right side:
- methanol: CHEBI:17790; formula CH4O, charge 0; SMILES CO
- oxaloacetate [oxaloacetate(2−)]: CHEBI:16452; formula C4H2O5, charge -2; SMILES O=C([O-])CC(=O)C(=O)[O-]
- H(+) [hydron]: CHEBI:15378; formula H, charge 1; SMILES [H+]
Reaction SMILES (left to right): COC(=O)CC(=O)C(=O)[O-].[H]O[H]>>CO.O=C([O-])CC(=O)C(=O)[O-].[H+]
Status: approved, chemically balanced.

Literature: PMID:7380811

Enzyme classification: EC 3.1.1.44, 4-methyloxaloacetate esterase
Gene Ontology function: GO:0047583 4-methyloxaloacetate esterase activity
Cross-references: MetaCyc 4-METHYLOXALOACETATE-ESTERASE-RXN; KEGG R01144
Rhea entry RHEA:10564.
